EC 3.6.1.53: Mn2+-dependent ADP-ribose/CDP-alcohol diphosphatase (BRENDA) (part 2 of 2)
Reaction: ADP-D-ribose + H2O = AMP + D-ribose 5-phosphate

Protein in Mus musculus: Adprm (Q99KS6) [Canales 2008]
Source tissue in Mus musculus: preferential expression in immune cells [Canales 2008]

References:
[Canales 2008] Canales, J.; Fernandez, A.; Ribeiro, J.M.; Cabezas, A.; Rodrigues, J.R.; Cameselle, J.C.; Costas, M.J. Mn2+-dependent ADP-ribose/CDP-alcohol pyrophosphatase: a novel metallophosphoesterase family preferentially expressed in rodent immune cells (2008), Biochem. J., 413, 103-113.